ARHGEF10 (Homo sapiens): relations recorded in Comparative Toxicogenomics Database
This database curates links between chemicals and genes. Its gene-to-gene pairs are inferred by rule, often only because both genes are linked to the same chemical, so the cited papers may not show a direct effect.

ARHGEF10 has its expression controlled by TGFB1 [PMID 30165855].
ARHGEF10 is affected by 17beta-estradiol [PMID 30165855]; 2-methylcholine [PMID 21179406]; 2-palmitoylglycerol [PMID 37199045]; 4,4'-sulfonyldiphenol [PMID 31601247]; 5-aza-2'-deoxycytidine [PMID 19194470]; Aflatoxin B2 alpha [PMID 30157460]; Arsenic [PMID 25304211]; CGP 52608 [PMID 28238834]; Rosiglitazone [PMID 25596134]; aflatoxin B1 [PMID 27153756, 30157460]; benzo[a]pyrene [PMID 21871943, 27901495, 30157460]; benzo[e]pyrene [PMID 30157460]; bisphenol A [PMID 31601247]; cadmium atom [PMID 35301059]; cadmium dichloride [PMID 25596134]; chloroacetaldehyde [PMID 25596134]; cidofovir anhydrous [PMID 25596134]; cisplatin [PMID 25596134]; clodronic acid [PMID 25596134]; cobalt dichloride [PMID 19320972]; cyclosporin A [PMID 25596134, 27989131]; dioxygen [PMID 25596134]; fulvestrant [PMID 31601247]; ifosfamide [PMID 25596134]; ivermectin [PMID 32959892].
ARHGEF10 is affected by methapyrilene [PMID 30157460]; paracetamol [PMID 22230336]; polychlorobiphenyl [PMID 21334430]; potassium dichromate [PMID 23718831]; tert-butyl hydroperoxide [PMID 15336504]; thimerosal [PMID 27188386]; toluene [PMID 26717081]; valproic acid [PMID 23179753, 29154799].
ARHGEF10 is in a complex with RORA.